Curated chemical-gene interactions, Comparative Toxicogenomics Database
Organism: Homo sapiens

Interactions in context:
- BMP7 protein results in increased chemical synthesis of the compound (PMID 22252971)
- Resveratrol promotes the reaction [BMP7 protein results in increased chemical synthesis of the compound] (PMID 22252971)
- [the compound co-treated with Progesterone] inhibits the reaction [Lipopolysaccharides results in increased expression of CXCL8 mRNA] (PMID 22314502)
- [the compound co-treated with Progesterone] inhibits the reaction [Lipopolysaccharides results in increased expression of CXCL8 protein] (PMID 22314502)
- the compound inhibits the reaction [Lipopolysaccharides results in increased expression of CXCL8 mRNA] (PMID 22314502)
- the compound inhibits the reaction [Lipopolysaccharides results in increased expression of CXCL8 protein] (PMID 22314502)
- [the compound co-treated with Progesterone] inhibits the reaction [Lipopolysaccharides results in increased expression of IL6 mRNA] (PMID 22314502)
- [the compound co-treated with Progesterone] inhibits the reaction [Lipopolysaccharides results in increased expression of IL6 protein] (PMID 22314502)
- the compound inhibits the reaction [Lipopolysaccharides results in increased expression of IL6 mRNA] (PMID 22314502)
- the compound inhibits the reaction [Lipopolysaccharides results in increased expression of IL6 protein] (PMID 22314502)
- [the compound co-treated with Progesterone] inhibits the reaction [Lipopolysaccharides results in increased expression of TLR4 protein] (PMID 22314502)

Compound: Proteoglycans (MeSH D011509)
